Organism: Homo sapiens
Assembly: Heterodimer

Components:
PIK3CA (Phosphatidylinositol 4,5-bisphosphate 3-kinase catalytic subunit alpha isoform, UniProt P42336), 1 copy
PIK3R3 (Phosphatidylinositol 3-kinase regulatory subunit gamma, UniProt Q92569), 1 copy

EC: 2.7.1.153
Rhea reactions: RHEA:21292
Reactome: R-HSA-1806182
hu.MAP: huMAP3_05061.1
Evidence: biological system reconstruction evidence based on inference from background scientific knowledge used in manual assertion (ECO:0005547)
References: PMID 22402981, PMID 20379207, PMID 24587488

Complex: Phosphatidylinositol 3-kinase complex class IA, p110alpha/p55gamma
Complex Portal accession: CPX-1918
Also called: pi3k complex class I, variant 2

Uses 1-phosphatidyl-1D-myo-inositol 4,5-bisphosphate/PI(4,5)P2 (CHEBI:18348) as a substrate to generate the product 1-phosphatidyl-1D-myo-inositol 3,4,5-trisphosphate/PI(3,4,5)P3 (CHEBI:16618) which initiates major signaling pathways downstream. Performs a central role in cellular signaling, mediating responses to growth factors and extracellular stimuli. Engaged by beta-1 integrin/Fak/Src to mediate signaling for the suppression of anoikis. This variant is found to be ubiquitously expressed in human cells.

Properties: PI3Ks are divided into 3 classes based on sequence homology between catalytic subunits and substrate specificity. The class I PI3Ks are further subdivided into two subclasses based on their regulatory subunits, with class IA consisting of three catalytic subunits (p110alpha (PIK3CA), beta(PIK3CB), and delta(PIK3CD)) which associate as obligate heterodimers with one of five different regulatory subunits (p85alpha (PIK3R1), p55alpha(PIK3R1), p50alpha(PIK3R1), p85beta(PIK3R2), and p55gamma(PIK3R3)) collectively referred to as p85, while the class IB consists of a single catalytic subunit, p110gamma (PIK3CG), that can associate with either of two regulatory subunits, p87 (PIK3R6) and p101(PIK3R5). The regulatory subunit maintain the catalytic subunit in an inactive state. Once RTKs are activated, the regulatory subunit binds phosphorylated sites on these receptors via its SH2 domain, leading to activation of the catalytic subunit.

Gene Ontology: 1-phosphatidylinositol-4-phosphate 3-kinase activity (GO:0035005); phosphatidylinositol 3-kinase complex, class IA (GO:0005943); negative regulation of anoikis (GO:2000811)